MNXR204798: reaction in the MetaNetX namespace

Reaction: NADH (MNXM10) + acetyl-CoA (MNXM1104266) + (4E)-decenoyl-CoA(4-) (MNXM1105050) + H(+) (MNXM1) = trans2,6dodecadienoylcoa (MNXM1560765) + CoA (MNXM727276) + NAD(+) (MNXM8) + H2O (WATER)
Mass and charge balanced.
Compounds:
- NADH (MNXM10; chebi:57945), C21H27N7O14P2, charge -2, SMILES NC(=O)C1=CN([C@@H]2O[C@H](COP(=O)([O-])OP(=O)([O-])OC[C@H]3O[C@@H](N4C=NC5=C4N=CN=C5N)[C@H](O)[C@@H]3O)[C@@H](O)[C@H]2O)C=CC1
- acetyl-CoA (MNXM1104266; chebi:57288), C23H34N7O17P3S, charge -4, SMILES CC(=O)SCCNC(=O)CCNC(=O)[C@H](O)C(C)(C)COP(=O)([O-])OP(=O)([O-])OC[C@H]1O[C@@H](N2C=NC3=C2N=CN=C3N)[C@H](O)[C@@H]1OP(=O)([O-])[O-]
- (4E)-decenoyl-CoA(4-) (MNXM1105050; chebi:234369), C31H48N7O17P3S, charge -4, SMILES CCCCC/C=C/CCC(=O)SCCNC(=O)CCNC(=O)[C@H](O)C(C)(C)COP(=O)([O-])OP(=O)([O-])OC[C@H]1O[C@@H](N2C=NC3=C2N=CN=C3N)[C@H](O)[C@@H]1OP(=O)([O-])[O-]
- H(+) (MNXM1; mnx:PROTON), H, charge 1, SMILES [H+]
- trans2,6dodecadienoylcoa (MNXM1560765; vmhM:tddedi2coa), C33H50N7O17P3S, charge -4, SMILES CCCCC/C=C/CC/C=C/C(=O)SCCN=C([O-])CCN=C([O-])[C@@H](O)C(C)(C)COP(=O)(O)OP(=O)(O)OC[C@@H]1O[C@H](N2C=NC3=C(N)N=CN=C32)[C@@H](O)[C@H]1OP(=O)([O-])[O-]
- CoA (MNXM727276; chebi:57287), C21H32N7O16P3S, charge -4, SMILES CC(C)(COP(=O)([O-])OP(=O)([O-])OC[C@H]1O[C@@H](N2C=NC3=C2N=CN=C3N)[C@H](O)[C@@H]1OP(=O)([O-])[O-])[C@@H](O)C(=O)NCCC(=O)NCCS
- NAD(+) (MNXM8; chebi:57540), C21H26N7O14P2, charge -1, SMILES NC(=O)C1=CC=C[N+]([C@@H]2O[C@H](COP(=O)([O-])OP(=O)([O-])OC[C@H]3O[C@@H](N4C=NC5=C4N=CN=C5N)[C@H](O)[C@@H]3O)[C@@H](O)[C@H]2O)=C1
- H2O (WATER; mnx:WATER), H2O, charge 0, SMILES [H]O[H]

The same reaction in each source database:
- VMH FAOXTC122TC101m: Water + Nicotinamide adenine dinucleotide + Coenzyme A + trans2,6dodecadienoylcoa => h + Nicotinamide adenine dinucleotide - reduced + Acetyl-CoA + trans4decenoylcoa
